A compound

[Properties]
* Formula: C16H23N5O6
* Exact mass: 381.1648
* Mol weight: 381.38

[Reactions]
* Zeatin + UDP-glucose <=> this compound + UDP (R08075, EC 2.4.1.-)

[Pathways]
* Zeatin biosynthesis (map00908)
* Biosynthesis of secondary metabolites (map01110)

[Classification]
* Glycosides > N-glycosides

Name of this compound: trans-Zeatin-7-beta-D-glucoside
KEGG compound C16443

[Cross-references]
* PubChem: 47205739
* NIKKAJI: J1.701.115D
